Pathway: adenosylcobalamin biosynthesis
Organism: Methylobacillus flagellatus (strain ATCC 51484 / DSM 6875 / VKM B-1610 / KT)

Class: Cofactor biosynthesis

Member: Cobyric acid synthase, gene cobQ (Mfla_0103), UniProt Q1GXH3
  Function: Catalyzes amidations at positions B, D, E, and G on adenosylcobyrinic A,C-diamide. NH(2) groups are provided by glutamine, and one molecule of ATP is hydrogenolyzed for each amidation.
  Evidence for the pathway: by sequence model

Sub-pathway: precorrin-2 from uroporphyrinogen III
Step 1 of 1: Siroheme synthase, gene cysG (Mfla_0652), UniProt Q1H3L5, EC 2.1.1.107, 1.3.1.76, 4.99.1.4
  uroporphyrinogen III + 2 S-adenosyl-L-methionine = precorrin-2 + 2 S-adenosyl-L-homocysteine + H(+) [RHEA:32459]
  precorrin-2 + NAD(+) = sirohydrochlorin + NADH + 2 H(+) [RHEA:15613]
  siroheme + 2 H(+) = sirohydrochlorin + Fe(2+) [RHEA:24360]
  Evidence for the pathway: by sequence model

Sub-pathway: sirohydrochlorin from precorrin-2
Step 1 of 1: Siroheme synthase, gene cysG (Mfla_0652), UniProt Q1H3L5, EC 2.1.1.107, 1.3.1.76, 4.99.1.4
  uroporphyrinogen III + 2 S-adenosyl-L-methionine = precorrin-2 + 2 S-adenosyl-L-homocysteine + H(+) [RHEA:32459]
  precorrin-2 + NAD(+) = sirohydrochlorin + NADH + 2 H(+) [RHEA:15613]
  siroheme + 2 H(+) = sirohydrochlorin + Fe(2+) [RHEA:24360]
  Function: Multifunctional enzyme that catalyzes the SAM-dependent methylations of uroporphyrinogen III at position C-2 and C-7 to form precorrin-2 via precorrin-1. Then it catalyzes the NAD-dependent ring dehydrogenation of precorrin-2 to yield sirohydrochlorin. Finally, it catalyzes the ferrochelation of sirohydrochlorin to yield siroheme.
  Evidence for the pathway: by sequence model
